TRIM28 (tripartite motif containing 28)
Homo sapiens, TRRUST v2

Content: regulatory links found by sentence-based text mining and checked by hand

Repressed targets (2):
- E2F3 (E2F transcription factor 3): PMID 23060449
- E2F4 (E2F transcription factor 4): PMID 23060449

Targets, direction not stated (2):
- ID1 (inhibitor of DNA binding 1): PMID 21876767
- ZNF274 (zinc finger protein 274): PMID 21170338
